Automatic matches of the figure's words to Homo sapiens gene names (unchecked): PTEN, MIR199B, MTOR, COL1A1, ELN, TRAF6, MIR384, EGR2, SPRY1
Automatic matches of the figure's words to Mus musculus gene names (unchecked): Pten, Mir199b, Mtor, Smad2, Smad3, Notch1, Col1a1, Eln, Smad4, Mir146, Traf6, ras, Spry1

Caption: Schematic representation of the non-canonical TGF-β signaling pathway and related miRNAs. MiRNAs colored in green have an anti-fibrotic function; miRNAs colored in red have a pro-fibrotic role. Dash-line arrows indicate the translocation of proteins from the cytoplasm to the nucleus or vice versa; solid line arrows indicate signaling cascades; yellow stars indicate transcription factors. α-SMA, alfa smooth muscle actin, AKT, protein kinase B; c-fos, Fos Proto-Oncogene, AP-1 transcription factor subunit, COL1A1, collagen type 1, alpha 1 gene; COL1A2, collagen type 1, alpha 2 gene; CTGF, connective tissue growth factor; EGR-1, early growth response protein 1; ELN, elastin gene; ERK, extracellular signal-regulated kinase, FBN, fibrillin gene; IRAK1, interleukin-1 receptor-associated kinase 1; JAG1, jagged 1 protein; JNK, c-Jun N-terminal kinases; MAPK, mitogen-activated protein kinase; MEK, mitogen-activated protein kinase kinase; mTOR, mammalian target of rapamycin protein; NF-κB, nuclear factor kappa-light-chain-enhancer of activated B cells; NOTCH1, Notch receptor 1; P38, p38 mitogen-activated protein kinases; PI3K, phosphoinositide 3-kinases; PIP2, phosphatidylinositol 4,5-bisphosphate; PIP3, phosphatidylinositol (3,4,5)-trisphosphate; PTEN, phosphatase and tensin homolog protein; Raf, Proto-Oncogene, Serine/Threonine Kinase; Ras, Ras Proto-Oncogene, GTPase family; RI, transforming growth factor beta receptor I; RII, transforming growth factor beta receptor II; S6K, ribosomal protein S6 kinase beta-1; Smad 2, 3, 4, 2/3, SMAD family members; TAK1, mitogen-activated protein kinase kinase kinase 7 or transforming growth factor-beta-activated kinase 1; TGF-β, transforming growth factor beta, TRAF6, tumor necrosis factor receptor associated factor 6.
Paper: MicroRNAs—The Heart of Post-Myocardial Infarction Remodeling. Liana Maries, et al. Diagnostics (Basel). 2021 Sep;11(9):1675. PMC8469128, F2
Pathway figure: MicroRNAs—The Heart of Post-Myocardial Infarction Remodeling
